Relations of Homo sapiens MIR5188 in Comparative Toxicogenomics Database, through Pathway Commons

MIR5188 is affected by S-(1,2-dichlorovinyl)-L-cysteine [PMID 35811015]; chromium(6+) [PMID 35101437]; hydroquinone [PMID 31256213]; lipopolysaccharide [PMID 35811015]; methylmercury chloride [PMID 28001369].